# probable enoyl CoA-hydratase/isomerase (PA3426)

Organism: Pseudomonas aeruginosa PAO1
Location: Cytoplasmic
General function: metabolic process
Specific function: catalytic activity

## Reactions
D-3-HYDROXYACYL-COA => Cis-2-enoyl-CoAs + Water
L-3-HYDROXYACYL-COA => TRANS-D2-ENOYL-COA + Water
Long-Chain-3S-Hydroxyacyl-CoAs => Long-Chain-Trans-23-Dehydroacyl-CoA + Water

## Gene Ontology
Function: catalytic activity
Process: metabolic process